Relations between molecules in a Homo sapiens pathway from PathBank.
The pairs below are inferred automatically from reactions and complexes. Any citations are for those, not for the pair itself.

- REN catalyses a step that precedes the step catalysed by ACE.
- Angiotensin I is consumed under control of ACE.
- Angiotensin I is used to produce Ile(5)-angiotensin II.
- trandolapril is used to produce trandolaprilat.
- ACE controls production of Ile(5)-angiotensin II.
- REN controls production of Angiotensin I.

Genes (2): ACE, REN
Small molecules (4): Angiotensin I; Ile(5)-angiotensin II; trandolapril; trandolaprilat

Pathway: Trandolapril Action Pathway